GRIN1+GRIN2C
Organism: Homo sapiens
Identifier: complex of Q05586_Q14957

Regulation collected from pathway and interaction resources:
- GLS2+SLC17A6 complex acts on GRIN1+GRIN2C [CellChatDB, CellPhoneDB; PMID 24155668, 31776169, 32594024]
- GLS2+SLC17A7 complex acts on GRIN1+GRIN2C [CellChatDB, CellPhoneDB; PMID 24155668, 31776169, 32594024]
- GLS2+SLC17A8 complex acts on GRIN1+GRIN2C [CellChatDB, CellPhoneDB; PMID 24155668, 31776169, 32594024]
- GLS2+SLC1A1 complex acts on GRIN1+GRIN2C [CellChatDB, CellPhoneDB; PMID 24155668, 31776169, 32594024]
- GLS2+SLC1A2 complex acts on GRIN1+GRIN2C [CellChatDB, CellPhoneDB; PMID 24155668, 31776169, 32594024]
- GLS2+SLC1A3 complex acts on GRIN1+GRIN2C [CellChatDB, CellPhoneDB; PMID 24155668, 31776169, 32594024]
- GLS2+SLC1A6 complex acts on GRIN1+GRIN2C [CellChatDB, CellPhoneDB; PMID 24155668, 31776169, 32594024]
- GLS2+SLC1A7 complex acts on GRIN1+GRIN2C [CellChatDB, CellPhoneDB; PMID 24155668, 31776169, 32594024]
- GLS+SLC17A6 complex acts on GRIN1+GRIN2C [CellChatDB, CellPhoneDB; PMID 24155668, 31776169, 32594024]
- GLS+SLC17A7 complex acts on GRIN1+GRIN2C [CellChatDB, CellPhoneDB; PMID 24155668, 31776169, 32594024]
- GLS+SLC17A8 complex acts on GRIN1+GRIN2C [CellChatDB, CellPhoneDB; PMID 24155668, 31776169, 32594024]
- GLS+SLC1A1 complex acts on GRIN1+GRIN2C [CellChatDB, CellPhoneDB; PMID 24155668, 31776169, 32594024]
- GLS+SLC1A2 complex acts on GRIN1+GRIN2C [CellChatDB, CellPhoneDB; PMID 24155668, 31776169, 32594024]
- GLS+SLC1A3 complex acts on GRIN1+GRIN2C [CellChatDB, CellPhoneDB; PMID 24155668, 31776169, 32594024]
- GLS+SLC1A6 complex acts on GRIN1+GRIN2C [CellChatDB, CellPhoneDB; PMID 24155668, 31776169, 32594024]
- GLS+SLC1A7 complex acts on GRIN1+GRIN2C [CellChatDB, CellPhoneDB; PMID 24155668, 31776169, 32594024]
- DLG3 (MAGUK scaffold protein DLG3) activates GRIN1+GRIN2C [SIGNOR; PMID 32904533]
- Signalling regulators without a cited paper, each activates GRIN1+GRIN2C: DLG4 [KEGG-MEDICUS]

Intercellular roles and location: cell surface, ion channel, plasma membrane, receptor, transmembrane, transporter